sazetidine-A
Homo sapiens, Comparative Toxicogenomics Database, MeSH C514816

Interactions in context:
- sazetidine-A analog binds to and affects the activity of [CHRNA4 protein binds to CHRNB2 protein] (PMID 21905669)
